Kinetic measurements of one enzymatic reaction
Pinus taeda: abietadienol hydroxylase (EC 1.14.14.145), CYP720B1 (Q50EK6). Source: Loblolly pine abietadienol/abietadienal oxidase PtAO (CYP720B1) is a multifunctional, multisubstrate cytochrome P450 monooxygenase (PMID 15911762).
  forward direction; tissue sapling; rate law Michaelis-Menten; recombinant; pH 7.6, 30 °C; concentration(NADPH) 0.0001 M, Km(Isopimara-7,15-dienal) 6e-07 ± 3e-07 M, concentration(unknown compound) 0.1 mg/ml, concentration(Isopimara-7,15-dienal) 1.8e-07 to 3.6e-05 M, Vmax 3.767e-09 ± 2.5e-10 mol s^-1 g^-1

Reaction: H+ + NADPH + O2 + Isopimara-7,15-dienal <-> 2 H2O + NADP+ + Isopimaric acid (SABIO-RK)